Automatic matches of the figure's words to Homo sapiens gene names (unchecked): PDGFB, VEGFD, PGF, VEGFB, VEGFA, VEGFC

Caption: Graphical illustration of pericytes’ recruitment and their potential targeting delivery.Notes: Pericytes are regressed or activated depending on the up- and downregulation of VEGF and PDGF-β mainly. Targeting tools of pericytes are diverse as a form of peptides, small chemical molecules, DNA, and antibody, exploiting overexpressed marker on the pericyte cellular membrane or blocking the pathway of PDGFR-β+ under tumor microenvironment.Abbreviations: PDGF-β, platelet-derived growth factor β; PDGFR-β+, platelet-derived growth factor receptor β-positive; VEGF, vascular endothelial growth factor.
Paper: Pericyte-targeting drug delivery and tissue engineering. Eunah Kang, et al. Int J Nanomedicine. 2016;11:2397-2406. PMC4892861, F1
Pathway figure: Graphical illustration of pericytes’ recruitment and their potential targeting delivery.Notes: Pericytes are regressed or activated depending on the up- and downregulation of VEGF and PDGFB mainly
